Relations of Homo sapiens LINC01451 in Comparative Toxicogenomics Database, through Pathway Commons

LINC01451 is affected by Lactic Acid [PMID 30851411].